Lipopolysaccharide-related cluster in Alphaproteobacteria (SEED subsystem)

Functional roles, each with the reactions it catalyses.

Tetraacyldisaccharide 4'-kinase (EC 2.7.1.130)
  ATP + Lipid A disaccharide <=> ADP + H+ + Lipid IV(A) (rxn03181)
Lipid IVA 3-deoxy-D-manno-octulosonic acid transferase (EC 2.4.99.12) [often with (EC 2.4.99.13) also]
  CMP-KDO + Lipid IV(A) => CMP + H+ + KDO-lipid IV(A) (rxn03182)
  CMP-KDO + KDO-lipid IV(A) => CMP + H+ + kdo2-lipid iva (rxn03439)

Class: Cell Wall and Capsule > Gram-Negative cell wall components